Reaction: 2-oxepin-2(3H)-ylideneacetyl-CoA (MNXM1371492) + H2O (WATER) = 3-oxo-5,6-dehydrosuberyl-CoA semialdehyde (MNXM733565)
Mass and charge balanced.
Compounds:
- 2-oxepin-2(3H)-ylideneacetyl-CoA (MNXM1371492; chebi:63252), C29H38N7O18P3S, charge -4, SMILES CC(C)(COP(=O)([O-])OP(=O)([O-])OC[C@H]1O[C@@H](N2C=NC3=C2N=CN=C3N)[C@H](O)[C@@H]1OP(=O)([O-])[O-])[C@@H](O)C(=O)NCCC(=O)NCCSC(=O)/C=C1/CC=CC=CO1
- H2O (WATER; mnx:WATER), H2O, charge 0, SMILES [H]O[H]
- 3-oxo-5,6-dehydrosuberyl-CoA semialdehyde (MNXM733565; chebi:63257), C29H40N7O19P3S, charge -4, SMILES CC(C)(COP(=O)([O-])OP(=O)([O-])OC[C@H]1O[C@@H](N2C=NC3=C2N=CN=C3N)[C@H](O)[C@@H]1OP(=O)([O-])[O-])[C@@H](O)C(=O)NCCC(=O)NCCSC(=O)CC(=O)CC=CCC=O

The same reaction in each source database:
- KEGG: 2-Oxepin-2(3H)-ylideneacetyl-CoA + H2O <=> 3-Oxo-5,6-dehydrosuberyl-CoA semialdehyde
- Rhea: 2-oxepin-2(3H)-ylideneacetyl-CoA + H2O = 3-oxo-5,6-dehydrosuberyl-CoA semialdehyde
- ModelSEED: H2O + 2-Oxepin-2(3H)-ylideneacetyl-CoA = 3-Oxo-5,6-dehydrosuberyl-CoA semialdehyde

Names: 2-oxepin-2(3H)-ylideneacetyl-CoA hydrolyase; R09836; oxepin-CoA hydrolase; paaZ (gene name)
EC numbers: 3.3.2.12 (oxepin-CoA hydrolase); 3.7.1.16 (Transferred entry: 3.3.2.12)
Source identifiers: KEGG R09836, Rhea 31755, ModelSEED rxn16677
MetaNetX MNXR198056
